Curated chemical-gene interactions, Comparative Toxicogenomics Database
Organism: Homo sapiens

Effects on cell and tissue processes:
- 2-Methoxyestradiol promotes the reaction [[the compound co-treated with trametinib] results in decreased cell population proliferation], in Melanocytes, Cell Line, Tumor (PMID 37072838)
- Arsenic Trioxide promotes the reaction [[the compound co-treated with dabrafenib] results in decreased cell population proliferation], in Melanocytes, Cell Line, Tumor (PMID 37072838)
- Arsenic Trioxide promotes the reaction [[the compound co-treated with trametinib] results in decreased cell population proliferation], in Melanocytes, Cell Line, Tumor (PMID 37072838)
- Atovaquone promotes the reaction [[the compound co-treated with trametinib] results in decreased cell population proliferation], in Melanocytes, Cell Line, Tumor (PMID 37072838)
- beta-lapachone promotes the reaction [[the compound co-treated with trametinib] results in decreased cell population proliferation], in Melanocytes, Cell Line, Tumor (PMID 37072838)
- Crizotinib promotes the reaction [[the compound co-treated with trametinib] results in decreased cell population proliferation], in Melanocytes, Cell Line, Tumor (PMID 37072838)
- elesclomol promotes the reaction [[the compound co-treated with trametinib] results in decreased cell population proliferation], in Melanocytes, Cell Line, Tumor (PMID 37072838)
- ferrostatin-1 inhibits the reaction [Arsenic Trioxide promotes the reaction [[the compound co-treated with trametinib] results in decreased cell population proliferation]], in Melanocytes, Cell Line, Tumor (PMID 37072838)
- Hydrogen Peroxide promotes the reaction [[the compound co-treated with trametinib] results in decreased cell population proliferation], in Melanocytes, Cell Line, Tumor (PMID 37072838)
- Hydrogen Peroxide promotes the reaction [[the compound co-treated with Vemurafenib] results in decreased cell population proliferation], in Melanocytes, Cell Line, Tumor (PMID 37072838)
- [Linoleic Acid co-treated with alpha-Linolenic Acid] promotes the reaction [[the compound co-treated with trametinib] results in decreased cell population proliferation], in Melanocytes, Cell Line, Tumor (PMID 37072838)
- Oleic Acid inhibits the reaction [[the compound co-treated with trametinib] results in decreased cell population proliferation], in Melanocytes, Cell Line, Tumor (PMID 37072838)
- Proguanil promotes the reaction [[the compound co-treated with trametinib] results in decreased cell population proliferation], in Melanocytes, Cell Line, Tumor (PMID 37072838)
- RSL3 compound promotes the reaction [[the compound co-treated with dabrafenib] results in decreased cell population proliferation], in Melanocytes, Cell Line, Tumor (PMID 37072838)
- RSL3 compound promotes the reaction [[the compound co-treated with trametinib] results in decreased cell population proliferation], in Melanocytes, Cell Line, Tumor (PMID 37072838)
- [the compound co-treated with dabrafenib] results in decreased cell population proliferation, in Melanocytes, Cell Line, Tumor (PMID 37072838)
- [the compound co-treated with trametinib co-treated with Arsenic Trioxide] results in decreased cell population proliferation, in Melanocytes, Cell Line, Tumor (PMID 37072838)
- [the compound co-treated with trametinib] results in decreased cell population proliferation, in Melanocytes, Cell Line, Tumor (PMID 37072838)
- [the compound co-treated with Vemurafenib] results in decreased cell population proliferation, in Melanocytes, Cell Line, Tumor (PMID 37072838)
- the compound affects import into cell, in Melanocytes, Cell Line, Tumor (PMID 37072838)
- [the compound affects import into cell] which results in increased import of Fatty Acids, in Melanocytes, Cell Line, Tumor (PMID 37072838)
- Arsenic Trioxide promotes the reaction [[[the compound co-treated with trametinib] results in increased lipid oxidation] which results in increased oxidation of C11-BODIPY(581-591)], in Melanocytes, Cell Line, Tumor (PMID 37072838)
- [the compound co-treated with trametinib co-treated with Arsenic Trioxide] results in increased lipid oxidation, in Melanocytes, Cell Line, Tumor (PMID 37072838)
- [[the compound co-treated with trametinib co-treated with Arsenic Trioxide] results in increased lipid oxidation] which results in increased abundance of Malondialdehyde, in Melanocytes, Cell Line, Tumor (PMID 37072838)
- [the compound co-treated with trametinib] results in increased lipid oxidation, in Melanocytes, Cell Line, Tumor (PMID 37072838)
- [[the compound co-treated with trametinib] results in increased lipid oxidation] which results in increased oxidation of C11-BODIPY(581-591), in Melanocytes, Cell Line, Tumor (PMID 37072838)
- [dabrafenib co-treated with trametinib] promotes the reaction [the compound results in decreased membrane organization], in Melanocytes, Cell Line, Tumor (PMID 37072838)
- the compound promotes the reaction [Vemurafenib results in decreased membrane organization], in Melanocytes, Cell Line, Tumor (PMID 37072838)
- the compound results in decreased membrane organization, in Melanocytes, Cell Line, Tumor (PMID 37072838)
- trametinib promotes the reaction [[the compound affects palmitic acid biosynthetic process] which results in decreased abundance of Palmitic Acid], in Melanocytes, Cell Line, Tumor (PMID 37072838)
- the compound affects palmitic acid biosynthetic process, in Melanocytes, Cell Line, Tumor (PMID 37072838)
- [the compound affects palmitic acid biosynthetic process] which results in decreased abundance of Palmitic Acid, in Melanocytes, Cell Line, Tumor (PMID 37072838)
- [Linoleic Acid co-treated with alpha-Linolenic Acid] promotes the reaction [[the compound co-treated with trametinib] results in increased positive regulation of unsaturated fatty acid biosynthetic process], in Melanocytes, Cell Line, Tumor (PMID 37072838)
- Oleic Acid inhibits the reaction [[the compound co-treated with trametinib] results in increased positive regulation of unsaturated fatty acid biosynthetic process], in Melanocytes, Cell Line, Tumor (PMID 37072838)
- [the compound co-treated with trametinib] results in increased positive regulation of unsaturated fatty acid biosynthetic process, in Melanocytes, Cell Line, Tumor (PMID 37072838)
- Arsenic Trioxide promotes the reaction [[[the compound co-treated with trametinib] results in increased reactive oxygen species metabolic process] which results in increased abundance of Reactive Oxygen Species], in Melanocytes, Cell Line, Tumor (PMID 37072838)
- Arsenic Trioxide promotes the reaction [[[the compound co-treated with trametinib] results in increased reactive oxygen species metabolic process] which results in increased abundance of Superoxides], in Melanocytes, Cell Line, Tumor, Mitochondria (PMID 37072838)
- [the compound co-treated with trametinib] results in increased reactive oxygen species metabolic process, in Melanocytes, Cell Line, Tumor (PMID 37072838)
- [the compound co-treated with trametinib] results in increased reactive oxygen species metabolic process, in Melanocytes, Cell Line, Tumor, Mitochondria (PMID 37072838)
- [[the compound co-treated with trametinib] results in increased reactive oxygen species metabolic process] which results in increased abundance of Reactive Oxygen Species, in Melanocytes, Cell Line, Tumor (PMID 37072838)
- [[the compound co-treated with trametinib] results in increased reactive oxygen species metabolic process] which results in increased abundance of Superoxides, in Melanocytes, Cell Line, Tumor, Mitochondria (PMID 37072838)

Compound: TVB-3664 (MeSH C000615721)
